Organism: Thermotoga sp. (strain RQ2)

Sub-pathway: L-seryl-tRNA(Sec) from L-serine and tRNA(Sec)
Step 1 of 1: Serine--tRNA ligase, gene serS (TRQ2_1450), UniProt B1LBU6, EC 6.1.1.11
  tRNA(Ser) + L-serine + ATP = L-seryl-tRNA(Ser) + AMP + diphosphate + H(+) [RHEA:12292]
  tRNA(Sec) + L-serine + ATP = L-seryl-tRNA(Sec) + AMP + diphosphate + H(+) [RHEA:42580]
  Location: Cytoplasm
  Evidence for the pathway: by sequence model

Pathway: selenocysteinyl-tRNA(Sec) biosynthesis (aminoacyl-trna biosynthesis) in Thermotoga sp. (strain RQ2).
